ascaridole
Homo sapiens, Comparative Toxicogenomics Database, MeSH C043372

Interactions in context:
- ERCC6 protein affects the susceptibility to ascaridole (PMID 22280988)
- XPC protein affects the susceptibility to ascaridole (PMID 22280988)
